MNXR100646: L-histidine transport in via sodium symport

Reaction: L-histidine (MNXM1107769) [side 1] + Na(+) (MNXM27) [side 1] = L-histidine (MNXM1107769) [side 2] + Na(+) (MNXM27) [side 2]
Mass and charge balanced. Transport between compartments.
Compounds:
- L-histidine (MNXM1107769; chebi:57595), C6H9N3O2, charge 0, SMILES [NH3+][C@@H](CC1=CNC=N1)C(=O)[O-]
- Na(+) (MNXM27; chebi:29101), Na, charge 1, SMILES [Na+]

The same reaction in each source database:
- BiGG HISt4 (L-histidine transport in via sodium symport): L-Histidine [cytosol] + Sodium [cytosol] = L-Histidine [extracellular] + Sodium [extracellular]
- Rhea 71583: L-histidine(in) + Na(+)(in) = L-histidine(out) + Na(+)(out)
- VMH HISt4: Sodium [extracellular] + L-histidine [extracellular] => Sodium [cytosol] + L-histidine [cytosol]
